Reaction catalysed:
- cis-1,2-dihydroxy-1,2-dihydrodibenzothiophene + NAD(+) = 1,2-dihydroxydibenzothiophene + NADH + H(+)
Rhea reactions: cis-1,2-dihydroxy-1,2-dihydrodibenzothiophene + NAD(+) = 1,2-dihydroxydibenzothiophene + NADH + H(+) (RHEA:24188)
Pathways recorded on its proteins:
- Aromatic compound metabolism; naphthalene degradation (2)

Swiss-Prot proteins (2 in 2 organisms):
- Pseudomonas putida (Arthrobacter siderocapsulatus): nahB (P0A169)
- Pseudomonas sp. (strain C18): doxE (P0A170)

This is EC 1.3.1.60, dibenzothiophene dihydrodiol dehydrogenase.
Class: Oxidoreductases (EC 1.-.-.-) > Acting on the CH-CH group of donors (EC 1.3.-.-) > With NAD(+) or NADP(+) as acceptor (EC 1.3.1.-)
Comments:
- Involved in the dibenzothiophene degradation pathway in bacteria.
